Receptor: GABRB2
Organism: Homo sapiens
Protein name: Gamma-aminobutyric acid receptor subunit beta-2

Ligands in cell-cell communication lists:
1. gamma-Aminobutyric acid: listed by MEBOCOST, MetaLinksDB; metabolite receptor; metabolite activation; score 980; PMID 33594062
2. GABA (made or released through GAD1+GAD2+SLC32A1): listed by NeuronChatDB; Neurotransmitter
3. NPTN (Neuroplastin): listed by NicheNet v1; predicted